ThnA, Amidotransferase (MITE MITE0000131; uniprot UPI00078D6453, genpept AMR44301.1)

Reaction 1: amination
  O=C(O)c1cc2c([nH]c3cc(Cl)ccc32)s1 => NOC(=O)c1cc2c([nH]c3cc(Cl)ccc32)s1
  reaction SMARTS: [#8:14]-[#6:15](=[O:16])-[c:13]1[c:12][c:11]2[c:10]([n:9][c:8]3[c:7][c:6]([Cl:5])[c:4][c:3][c:2]23)[s:1]1>>[#7]-[#8:16]-[#6:15](=[O:14])-[c:13]1[c:12][c:11]2[c:10]([n:9][c:8]3[c:7][c:6]([Cl:5])[c:4][c:3][c:2]23)[s:1]1
  evidence: Heterologous expression, Knock-out studies; doi:10.1002/cbic.201500670

References: doi:10.1002/cbic.201500670